Organism: Bos taurus
Type: enzyme
EC: 2.7.10.2, 2.7.11.1
General function: Involved in ATP binding
Specific function: Non-receptor tyrosine-protein and serine/threonine-protein kinase that is implicated in cell spreading and migration, cell survival, cell growth and proliferation. Transduces extracellular signals to cytosolic and nuclear effectors. Phosphorylates AKT1, AR, MCF2, WASL and WWOX. Implicated in trafficking and clathrin-mediated endocytosis through binding to epidermal growth factor receptor (EGFR) and clathrin. Binds to both poly- and mono-ubiquitin and regulates ligand-induced degradation of EGFR, thereby contributing to the accumulation of EGFR at the limiting membrane of early endosomes. Downstream effector of CDC42 which mediates CDC42-dependent cell migration via phosphorylation of BCAR1. May be involved both in adult synaptic function and plasticity and in brain development. Activates AKT1 by phosphorylating it on 'Tyr-176'. Phosphorylates AR on 'Tyr-267' and 'Tyr-363' thereby promoting its recruitment to androgen-responsive enhancers (AREs). Phosphorylates WWOX on 'Tyr-287'. Phosphorylates MCF2, thereby enhancing its activity as a guanine nucleotide exchange factor (GEF) toward Rho family proteins. Contributes to the control of AXL receptor levels. Confers metastatic properties on cancer cells and promotes tumor growth by negatively regulating tumor suppressor such as WWOX and positively regulating pro-survival factors such as AKT1 and AR (By similarity).

Associated metabolites
Magnesium; ADP; Phosphate

Protein: Activated CDC42 kinase 1 (gene TNK2, UniProt Q17R13, BMDBP00185)